Pathway figure: The different main molecular pathways that are involved in neuronal stress response
Paper: Neuronal Responses to Physiological Stress. Konstantinos Kagias, et al. Front Genet. 2012;3:222. PMC3481051, F3
Automatic matches of the figure's words to Homo sapiens gene names (unchecked): VHL, XPO5, IST1, AKT2, AKT1, TF

Caption: Schematic representation of the different main molecular pathways that are involved in neuronal stress response. See the text for detailed description. (A) The role of HIFs in hypoxia response. (B) The role of HSF-1 in stress response. (C) The biogenesis of miRNAs. (D) The main signaling pathways that mediate the neuronal response to different stresses. Legend: arrows indicate the pathway flow and/or the positive effect of an element onto another. Blunted arrows indicate inhibition. Question mark denotes lack of information. Ub, ubiquitin; TF, transcription factors.
